BCAT2 provides acetyl-CoA upstream of EP300, leading to acetylation and inhibition of PRDM16 (Human).
GO-CAM causal activity model. Organism: Homo sapiens.
Gene products: BCAT2, EHMT1, EP300, MED1, PRDM16

Steps, upstream to downstream:
1. branched-chain-amino-acid:2-oxoglutarate transaminase activity, enabled by BCAT2 [direct assay: PMID 8702755]
   occurs in: mitochondrion [GO_REF:0000024]
   part of: branched-chain amino acid catabolic process (part of negative regulation of brown fat cell differentiation) [PMID 8702755]
   is causally upstream of, positive effect (+) step 2 (EP300 protein-lysine-acetyltransferase activity) [direct assay: PMID 8702755]
2. protein-lysine-acetyltransferase activity, enabled by EP300 [direct assay: PMID 15919823]
   input: PRDM16 [GO_REF:0000024]
   part of: negative regulation of brown fat cell differentiation [GO_REF:0000024]
   directly negatively regulates (-) step 5 (PRDM16 transcription corepressor activity) [direct assay: PMID 15919823]; step 3 (PRDM16 transcription coactivator activity) [direct assay: PMID 15919823]
3. transcription coactivator activity, enabled by PRDM16 [sequence similarity: GO_REF:0000024]
   input: MED1 [GO_REF:0000024]
   occurs in: chromatin [GO_REF:0000024]
   part of: protein localization to chromatin (part of brown fat cell differentiation) [GO_REF:0000024]
   directly positively regulates (+) step 4 (mediator complex transcription coactivator activity) [sequence similarity: GO_REF:0000024]
4. transcription coactivator activity, enabled by mediator complex [direct assay: PMID 15989967]
   occurs in: chromatin [PMID 15989967]
   part of: RNA polymerase II preinitiation complex assembly (part of positive regulation of brown fat cell differentiation) [PMID 15989967]
5. transcription corepressor activity, enabled by PRDM16 [sequence similarity: GO_REF:0000024]
   input: EHMT1 [GO_REF:0000024]
   occurs in: chromatin [GO_REF:0000024]
   part of: protein localization to chromatin (part of brown fat cell differentiation) [GO_REF:0000024]
   directly positively regulates (+) step 7 (EHMT1 histone H3K9me2 methyltransferase activity) [sequence similarity: GO_REF:0000024]; step 6 (EHMT1 histone H3K9 trimethyltransferase activity) [sequence similarity: GO_REF:0000024]
6. histone H3K9 trimethyltransferase activity, enabled by EHMT1 [sequence similarity: GO_REF:0000024]
   occurs in: chromatin [GO_REF:0000024]
   part of: brown fat cell differentiation [GO_REF:0000024]
7. histone H3K9me2 methyltransferase activity, enabled by EHMT1 [sequence similarity: GO_REF:0000024]
   occurs in: chromatin [GO_REF:0000024]
   part of: brown fat cell differentiation [GO_REF:0000024]